Pathway: coenzyme A biosynthesis
Organism: Microcystis aeruginosa (strain NIES-843 / IAM M-2473)

Class: Cofactor biosynthesis

Sub-pathway: CoA from (R)-pantothenate
Step 4 of 5: Phosphopantetheine adenylyltransferase, gene coaD (MAE_06810), UniProt B0JPJ2, EC 2.7.7.3
  (R)-4'-phosphopantetheine + ATP + H(+) = 3'-dephospho-CoA + diphosphate [RHEA:19801]
  Cofactors: Mg(2+)
  Location: Cytoplasm
  Evidence for the pathway: by sequence model
